Pathway figure: Mechanism of action FA in an OVA-induced AR mouse model
Paper: Fructus Amomi extract attenuates nasal inflammation by restoring Th1/Th2 balance and down-regulation of NF-κB phosphorylation in OVA-induced allergic rhinitis. Yanjing Fan, et al. Biosci Rep. 2022 Mar 31;42(3):BSR20212681. PMC8935377, F9

Caption: Exposing to allergens promotes Th0 cell to differentiate towards Th2 cells, stimulate B cells to produce IgE, IgE bind to mast cell and activate them. Once mast cells are triggered, it releases their pro-inflammatory cytokines and chemokines. Together with Th2 cell-released cytokines, the leukocytes are recruited and activated lead to the airway allergic inflammatory symptoms. NF-κB pathway is activated to more amplify the inflammatory situation. Here, FA showed their anti-allergic inflammatory effect by balancing the Th1/Th2 ratio, suppressing the NF-κB signaling, and inhibiting mast cell degranulation.
